Organism: Homo sapiens

Steps in order:

Step 1. Benzoate and Coenzyme A react to form benzoyl-CoA thioester
Benzoate and ATP react with coenzyme A to form benzoyl CoA, AMP, and pyrophosphate (Vessey et al. 1999, 2003). Two human CoA ligases have been characterized that catalyze this reaction efficiently in vitro: acyl-CoA synthetase medium-chain family member 1 (BUCS1) (Fujino et al. 2001) and xenobiotic/medium-chain fatty acid:CoA ligase (Vessey et al. 2003). Their relative contributions to benzoate metabolism in vivo are unknown.
BENZA + ATP + CoA => AMP + BEZ-CoA + PPi
Location: mitochondrial matrix
Catalysed by: xenobiotic/medium-chain fatty acid:CoA ligases, CoA-ligase activity
Where:
  BENZA = benzoic acid
  CoA = coenzyme A(4-)
  BEZ-CoA = benzoyl-CoA(4-)
  xenobiotic/medium-chain fatty acid:CoA ligases = any of ACSM2B, ACSM1
References, PMID: 12616642, 10434065, 11470804
Leads to: step 2

Step 2. Benzoyl-CoA forms an amide bond with glycine
Benzoyl CoA and glycine react to form benzoyl glycine (hippuric acid) and Coenzyme A (Mawal and Qureshi 1994).
Gly + BEZ-CoA => HIPA + CoA
Location: mitochondrial matrix
Catalysed by: GLYAT-like proteins, glycine N-benzoyltransferase activity (EC 2.3.1.71)
Where:
  Gly = glycine zwitterion
  HIPA = N-benzoylglycinate
  GLYAT-like proteins = any of GLYAT, GLYATL2, GLYATL1, GLYATL3
References, PMID: 931988, 7802672

Members (6): ACSM1, ACSM2B, GLYAT, GLYATL1, GLYATL2, GLYATL3

Name of the pathway: Conjugation of benzoate with glycine
Reactome R-HSA-177135; GO: xenobiotic metabolic process (GO:0006805)

Parent pathway: Conjugation of carboxylic acids

Benzoic acid, widely used as a food preservative, is converted to hippuric acid by activation and conjugation with glycine. This was one of the first detoxification pathways discovered, and was formerly exploited clinically as an alternative means of nitrogen excretion in patients with urea cycle defects (Brusilow and Horwich 2001).